Food vacuole proteome

Organism: Plasmodium falciparum 3D7
Source: Malaria Parasite Metabolic Pathways (MPMP)

Category: Physiology > Other organelles

Roles in the map and the genes that fill them:
- PF3D7_1311900: V-type proton ATPase catalytic subunit A
- PF3D7_1454400: aminopeptidase P
- PF3D7_1464700: ATP synthase (C/AC39) subunit, putative
- PF3D7_0934500: V-type proton ATPase subunit E, putative
- PF3D7_1323200: V-type proton ATPase subunit G, putative
- PF3D7_0512600: ras-related protein Rab-1B
- PF3D7_1231100: ras-related protein Rab-2
- PF3D7_0903200
- PF3D7_1320600: ras-related protein Rab-11A
- PF3D7_1020900: ADP-ribosylation factor 1
- PF3D7_0818200: 14-3-3 protein
- PF3D7_0416800: small GTP-binding protein sar1
- PF3D7_1117700: GTP-binding nuclear protein RAN/TC4
- PF3D7_0818900: PfHsp70-1
- PF3D7_1127000: protein phosphatase, putative
- PF3D7_1347500: DNA/RNA-binding protein Alba 4
- PF3D7_1006200: DNA/RNA-binding protein Alba 3
- PF3D7_0814200: DNA/RNA-binding protein Alba 1
- PF3D7_1116000
- PF3D7_1006800: G-strand-binding protein 2
- PF3D7_1437900: HSP40, subfamily A
- PF3D7_0813300: npl domain-containing protein, putative
- PF3D7_1346300
- PF3D7_1002400: transformer-2 protein homolog beta, putative
- PF3D7_0816200
- PF3D7_1434800: mitochondrial acidic protein MAM33, putative
- PF3D7_1012900: autophagy-related protein 18
- PF3D7_0922500: phosphoglycerate kinase
- PF3D7_1343000: phosphoethanolamine N-methyltransferase
- PF3D7_1468700
- PF3D7_0922200: S-adenosylmethionine synthetase
- PF3D7_1462800: glyceraldehyde-3-phosphate dehydrogenase
- PF3D7_0520900: S-adenosyl-L-homocysteine hydrolase adenosylhomocysteinase
- PF3D7_1325100: phosphoribosylpyrophosphate synthetase
- PF3D7_1444800: fructose-bisphosphate aldolase
- PF3D7_1129000
- PF3D7_1015600: heat shock protein 60
- PF3D7_1235700: ATP synthase subunit beta, mitochondrial
- PF3D7_1304500: small heat shock protein, putative
- PF3D7_0213100: protein SIS1
- PF3D7_1215300
- PF3D7_0912900: 26S proteasome regulatory subunit RPN8, putative
- PF3D7_1306400: 26S protease regulatory subunit 10B, putative; 26S proteasome AAA-ATPase subunit RPT4, putative
- PF3D7_0102200: ring-infected erythrocyte surface antigen
- PF3D7_1365900: ubiquitin-60S ribosomal protein L40
- PF3D7_1359300: exosome complex exonuclease RRP44
- PF3D7_1441400: FACT complex subunit SSRP1, putative
- PF3D7_0627500: protein DJ-1
- PF3D7_1008700: tubulin beta chain
- PF3D7_1246200: actin I
- PF3D7_1412500: actin II
- PF3D7_0523000
- PF3D7_0709000: chloroquine resistance transporter
- PF3D7_1408100: plasmepsin III histo-aspartic protease
- PF3D7_1407900: plasmepsin I
- PF3D7_1408000: plasmepsin II
- PF3D7_1407800: plasmepsin IV
- PF3D7_1115700: cysteine proteinase falcipain 2a falcipain 2
- PF3D7_1311800: M1-family alanyl aminopeptidase
- PF3D7_1134000: PfHsp70-3
- PF3D7_1438100: secretory complex protein 62
- PF3D7_1346100: protein transport protein SEC61 subunit alpha
- PF3D7_0823800: DnaJ protein, putative
- PF3D7_1237700: conserved protein, unknown function
- PF3D7_0618000: conserved Plasmodium membrane protein, unknown function
- PF3D7_0932100: protein MAM3, putative
- PF3D7_1457000: signal peptide peptidase
- PF3D7_0914700: apicomplexan amino acid transporter apiat2, putative
- PF3D7_0713700: conserved Plasmodium protein, unknown function
- PF3D7_0907200: GTPase-activating protein, putative
- PF3D7_1135400
- PF3D7_1038000: antigen UB05
- PF3D7_1343700: kelch protein K13
- PF3D7_0920800: inosine-5'-monophosphate dehydrogenase
- PF3D7_0204700: Sugar transporter
- PF3D7_0525100: acyl-CoA synthetase
- PF3D7_1344800: aspartate carbamoyltransferase
- PF3D7_1446200: M17 leucyl aminopeptidase
- PF3D7_0524000
- PF3D7_1037300: ADP, ATP carrier protein 1, aac1
- PF3D7_1347200: nucleoside transporter 1, NT1
- PF3D7_0708400: heat shock protein 90
- PF3D7_1016300: glycophorin binding protein
- PF3D7_0935800: cytoadherence linked asexual protein 9
- PF3D7_0201300
- PF3D7_0925900: lipocalin, lcn
- PF3D7_1129100: parasitophorous vacuolar protein 1
- PF3D7_1105800
- PF3D7_1410700: conserved Plasmodium protein, unknown function
- PF3D7_0811600
- PF3D7_1035900: merozoites-associated armadillo repeats protein
- PF3D7_1104400
- PF3D7_1324900: L-lactate dehydrogenase
- PF3D7_0917900: PfHsp70-2
- PF3D7_1222300: endoplasmin, putative
- PF3D7_1232100: 60 kDa chaperonin
- PF3D7_1108600: endoplasmic reticulum-resident calcium binding protein
- PF3D7_0827900: protein disulfide isomerase
- PF3D7_1116800
- PF3D7_0930300: merozoite surface protein 1
- PF3D7_1471100: exported protein 2
- PF3D7_0929400: high molecular weight rhoptry protein 2
- PF3D7_0905400
- PF3D7_1410400: rhoptry-associated protein 1
- PF3D7_0501600
- PF3D7_0501500
- PF3D7_1456800: V-type H(+)-translocating pyrophosphatase, putative, VP1
- PF3D7_1314500: transmembrane emp24 domain-containing protein, putative
- PF3D7_0208800: protein p22, putative
- PF3D7_1013300: conserved Plasmodium protein, unknown function
- PF3D7_0918000: glideosome-associated protein 50 secreted acid phosphatase
- PF3D7_1352500: thioredoxin-related protein, putative
- PF3D7_1132800: aquaglyceroporin
- PF3D7_0532100
